# Glucose-6-phosphatase 2 (gene G6PC2, UniProt Q9NQR9, HMDBP05100, locus 2q24.3); also called G-6-Pase 2, G6Pase 2, Islet-specific glucose-6-phosphatase catalytic subunit-related protein

Organism: Homo sapiens
Type: enzyme
EC: 3.1.3.9
Location: Endoplasmic reticulum membrane; Multi-pass membrane protein
General function: Involved in catalytic activity
Specific function: May hydrolyze glucose-6-phosphate to glucose in the endoplasmic reticulum. May be responsible for glucose production through glycogenolysis and gluconeogenesis (By similarity).
Domains: PAP2 (PF01569)

## Reactions
reaction R01788 (experimental data)

## Associated metabolites
D-Glucose; alpha-D-Glucose; Glucose 6-phosphate; Phosphate; Water

## Pathways
Adipocytokine signaling pathway (map04920); Carbohydrate digestion and absorption (map04973); Galactose metabolism (map00052); gluconeogenesis; Glycolysis / Gluconeogenesis (map00010); Insulin signaling pathway (map04910); PI3K-Akt signaling pathway (map04151); Starch and sucrose metabolism (map00500)

## Gene Ontology
Biological process: small molecule metabolic process; gluconeogenesis; transmembrane transport; glucose homeostasis; carbohydrate metabolic process; regulation of insulin secretion; glucose transport
Cellular component: endoplasmic reticulum membrane; integral to membrane
Component: membrane; cell part
Function: catalytic activity
Molecular function: glucose-6-phosphatase activity

## References
PMID 15489334, PMID 17974005, PMID 11297555, PMID 15044018, PMID 14722102, PMID 16520917, PMID 18451265